Type: complex
Organism: Homo sapiens

Targets:
1. [this complex] up-regulates Ribosome biogenesis (phenotype). PMID 15701510

Regulator: MTERF4-NSUN4 mitochondiral ribosomal assembly complex
Identifier: SIGNOR-C602
Members: MTERF4, NSUN4